Caption: Dopamine controls many brain functions, including roles in behavior and cognition, motor activity, motivation, and reward. Signaling mediated by D2 receptor is envisaged to control chromatin remodeling via modulation of various enzymatic functions. By using either the ERK transduction pathway or the alternative AKT/GSK-3 signaling system, dopamine could control kinases that phosphorylate H3, such as Rsk2 and MSK1, or the enzymatic function of HATs, such as CBP or CLOCK. The GSK-3 kinase is inhibited by lithium and thereby is implicated in the treatment of mood disorders. These regulatory pathways may integrate circadian control, dopamine signaling, and chromatin remodeling.
Paper: Decoding the Epigenetic Language of Neuronal Plasticity. Emiliana Borrelli, et al. Neuron. ;60(6):961-974. PMC2737473, F5
Pathway figure: Decoding the Epigenetic Language of Neuronal Plasticity
